A simplified diagram of sialic acid metabolism in human
A mutation in the gene coding for the sialic acid transporter SLC35A1 is required for platelet life span but not proplatelet formation. Alexandre Kauskot, et al. Haematologica. 2018 Dec;103(12):e613-e617. PMC6269289, F1

A simplified diagram of sialic acid metabolism in human. Biosynthesis of sialic acid (SA) mostly takes place in the cytoplasm, although the CMP–sialic acid synthase (CMAS) reaction occurs in the nucleus. The synthesis of ManNAc (N-acetylmannosamine) is carried out in two steps by UDP-GLcNAc–2 epimerase (GNE). NeuNAc synthase (NANS) generates phosphorylated forms of sialic acid, which must be dephosphorylated by a specific phosphatase (Neu5Ac-9-P-phosphatase, NANP) to yield free sialic acid in the cytoplasm. The free sialic acid can then reenter the biosynthesis pathway (indicated as “salvage” in the diagram). The CMP-SA (produced in the nucleus) is transferred by SLC35A1 into the Golgi apparatus, where it is used as a substrate for sialylation by sialyltransferases.

Automatic matches of the figure's words to Homo sapiens gene names (unchecked): GNE, NANS, NANP, SLC17A5, CMAS, SLC35A1
